Pathway figure: LPS signaling [modified from O’Neill and Bowie () with permission]
Paper: Discovery and Development of Toll-Like Receptor 4 (TLR4) Antagonists: A New Paradigm for Treating Sepsis and Other Diseases. Carlos G. Leon, et al. Pharm Res. 2008 Aug;25(8):1751-1761. PMC2469272, F2
Candidate Homo sapiens genes, from OCR of the figure and alias matching: IRF3, IRF7, MYD88, MAL, TRAF3, TRAF6, TLR4, CD14

Caption: LPS signaling [modified from O’Neill and Bowie () with permission]. TLR4 requires four signaling adaptors to function upon activation by LPS. Similarly to TLR2 it uses MAL to recruit MyD88 and to activate the NFκB pathway and p38 and JNK MAPK pathways. A second signaling cascade triggered by the LPS-TLR4 interaction involves TRAM. TRAM recruits TRIF which activates pathways involving TBK1 to IRF3, TRAF6 to NFκB and RIP1 to apoptosis.
